iNRG857_1313: Transport, Inner Membrane (part 2 of 3)
Organism: Escherichia coli O83:H1 str. NRG 857C
325 reactions and 230 genes.

- ATP [cytosol] + Glycerophosphoglycerol [periplasm] + H2O [cytosol] -> ADP [cytosol] + Glycerophosphoglycerol [cytosol] + H+ [cytosol] + Phosphate [cytosol]. Sn-glycerol-3-phosphoglycerol transport via ABC system (periplasm), encoded by NRG857_17115 and NRG857_17120 and ugpC [NRG857_17105] and NRG857_17110. MetaNetX MNXR99885.
- D-Glucose 6-phosphate [periplasm] + 2 Phosphate [cytosol] -> D-Glucose 6-phosphate [cytosol] + 2 Phosphate [periplasm]. Glucose-6-phosphate transport via phosphate antiport (periplasm), encoded by uhpT [NRG857_18275]. MetaNetX MNXR99913.
- ATP [cytosol] + Sn-Glycero-3-phospho-1-inositol [periplasm] + H2O [cytosol] -> ADP [cytosol] + Sn-Glycero-3-phospho-1-inositol [cytosol] + H+ [cytosol] + Phosphate [cytosol]. Sn-glycerol-3-phosphoethanolamine transport via ABC system (periplasm), encoded by NRG857_17115 and NRG857_17120 and ugpC [NRG857_17105] and NRG857_17110. MetaNetX MNXR99887.
- ATP [cytosol] + Glycerophosphoserine [periplasm] + H2O [cytosol] -> ADP [cytosol] + Glycerophosphoserine [cytosol] + H+ [cytosol] + Phosphate [cytosol]. Sn-glycerol-3-phosphoserine transport via ABC system (periplasm), encoded by NRG857_17115 and NRG857_17120 and ugpC [NRG857_17105] and NRG857_17110. MetaNetX MNXR99892.
- D-Galactonate [periplasm] + H+ [periplasm] -> D-Galactonate [cytosol] + H+ [cytosol]. D-galactonate transport via proton symport (periplasm), encoded by NRG857_18385. Rhea 29836, 29838; MetaNetX MNXR99960.
- D-Galactarate [periplasm] + H+ [periplasm] <-> D-Galactarate [cytosol] + H+ [cytosol]. D-galactarte transport via proton symport, reversible (periplasm), encoded by NRG857_13655 or NRG857_15530. MetaNetX MNXR99962.
- D-Gluconate [periplasm] + H+ [periplasm] <-> D-Gluconate [cytosol] + H+ [cytosol]. D-gluconate transport via proton symport, reversible (periplasm), encoded by NRG857_17045 or NRG857_16905 or NRG857_21690. Rhea 28834, 28831; MetaNetX MNXR100209.
- Galactitol [periplasm] + Phosphoenolpyruvate [cytosol] -> Galactitol 1-phosphate [cytosol] + Pyruvate [cytosol]. Galactitol transport via PEP:Pyr PTS (periplasm), encoded by NRG857_10630 and NRG857_10625 and NRG857_10620 and NRG857_12110 and NRG857_12115. MetaNetX MNXR100018.
- D-Glucarate [periplasm] + H+ [periplasm] <-> D-Glucarate [cytosol] + H+ [cytosol]. D-glucarate transport via proton symport, reversible (periplasm), encoded by NRG857_15530 or NRG857_13655. MetaNetX MNXR100221.
- D-Galacturonate [periplasm] + H+ [periplasm] <-> D-Galacturonate [cytosol] + H+ [cytosol]. D-galacturonate transport via proton symport, reversible (periplasm), encoded by NRG857_15395. MetaNetX MNXR100020.
- ATP [cytosol] + D-Galactose [periplasm] + H2O [cytosol] -> ADP [cytosol] + D-Galactose [cytosol] + H+ [cytosol] + Phosphate [cytosol]. D-galactose transport via ABC system (periplasm) (EC 3.6.3.17), encoded by (NRG857_10915 and NRG857_10920 and mglC [NRG857_10910]) or (NRG857_21520 and NRG857_21505 and NRG857_21510 and NRG857_21515). MetaNetX MNXR100023.
- D-Galactose [periplasm] + H+ [periplasm] -> D-Galactose [cytosol] + H+ [cytosol]. D-galactose transport in via proton symport (periplasm), encoded by NRG857_14455. Rhea 29019, 29022; MetaNetX MNXR100026.
- D-Glucosamine 6-phosphate [periplasm] + 2 Phosphate [cytosol] -> D-Glucosamine 6-phosphate [cytosol] + 2 Phosphate [periplasm]. D-Glucosamine 6-phosphate transport via phosphate antiport (periplasm), encoded by uhpT [NRG857_18275]. MetaNetX MNXR100032.
- D-Glucuronate [periplasm] + H+ [periplasm] <-> D-Glucuronate [cytosol] + H+ [cytosol]. D-glucuronate transport via proton symport, reversible (periplasm), encoded by NRG857_19520 or NRG857_15395. Rhea 28956, 28958; MetaNetX MNXR100234.
- ATP [cytosol] + D-Glucose [periplasm] + H2O [cytosol] -> ADP [cytosol] + D-Glucose [cytosol] + H+ [cytosol] + Phosphate [cytosol]. D-glucose transport via ABC system (periplasm) (EC 3.6.3.17), encoded by NRG857_10915 and NRG857_10920 and mglC [NRG857_10910]. MetaNetX MNXR100236.
- D-Glucose [periplasm] + Phosphoenolpyruvate [cytosol] -> D-Glucose 6-phosphate [cytosol] + Pyruvate [cytosol]. D-glucose transport via PEP:Pyr PTS (periplasm), encoded by (NRG857_12120 and NRG857_08120 and NRG857_12110 and NRG857_12115) or (NRG857_12120 and NRG857_05310 and NRG857_12110 and NRG857_12115) or (NRG857_09085 and NRG857_09090 and NRG857_09095 and NRG857_12110 and NRG857_12115). MetaNetX MNXR100237.
- D-Glucose [periplasm] + H+ [periplasm] -> D-Glucose [cytosol] + H+ [cytosol]. D-glucose transport in via proton symport (periplasm), encoded by NRG857_14455. MetaNetX MNXR100238.
- D-Glucosamine [periplasm] + Phosphoenolpyruvate [cytosol] -> D-Glucosamine 6-phosphate [cytosol] + Pyruvate [cytosol]. D-glucosamine transport via PEP:Pyr PTS (periplasm), encoded by NRG857_09085 and NRG857_09090 and NRG857_09095 and NRG857_12110 and NRG857_12115. MetaNetX MNXR100034.
- Formaldehyde [periplasm] <-> Formaldehyde [cytosol]. Formaldehyde transport via diffusion (periplasm), spontaneous (no gene). MetaNetX MNXR99238.
- ATP [cytosol] + L-Glutamine [periplasm] + H2O [cytosol] -> ADP [cytosol] + L-Glutamine [cytosol] + H+ [cytosol] + Phosphate [cytosol]. L-glutamine transport via ABC system (periplasm) (EC 3.6.3.21), encoded by glnH [NRG857_03635] and glnP [NRG857_03630] and glnQ [NRG857_03625]. Rhea 29895, 29897; MetaNetX MNXR100258.
- ATP [cytosol] + Glycerol 2-phosphate [periplasm] + H2O [cytosol] -> ADP [cytosol] + Glycerol 2-phosphate [cytosol] + H+ [cytosol] + Phosphate [cytosol]. Sn-Glycerol 2-phosphate transport via ABC system (periplasm), encoded by NRG857_17115 and NRG857_17120 and ugpC [NRG857_17105] and NRG857_17110. Rhea 34761, 34759; MetaNetX MNXR100318.
- ATP [cytosol] + Glycerol 3-phosphate [periplasm] + H2O [cytosol] -> ADP [cytosol] + Glycerol 3-phosphate [cytosol] + H+ [cytosol] + Phosphate [cytosol]. Sn-Glycerol 3-phosphate transport via ABC system (periplasm) (EC 3.6.3.20), encoded by NRG857_17115 and NRG857_17120 and ugpC [NRG857_17105] and NRG857_17110. Rhea 21669, 21670; MetaNetX MNXR100320.
- Glycerol 3-phosphate [periplasm] + Phosphate [cytosol] -> Glycerol 3-phosphate [cytosol] + Phosphate [periplasm]. Glycerol-3-phosphate : phosphate antiporter (periplasm), encoded by glpT [NRG857_11355]. Rhea 29016, 29015; MetaNetX MNXR100321.
- ATP [cytosol] + L-Glutamate [periplasm] + H2O [cytosol] -> ADP [cytosol] + L-Glutamate [cytosol] + H+ [cytosol] + Phosphate [cytosol]. L-glutamate transport via ABC system (periplasm) (EC 3.6.3.21), encoded by NRG857_02955 and NRG857_02950 and NRG857_02945 and NRG857_02940. Rhea 29038, 29035; MetaNetX MNXR100299.
- 4-Aminobutanoate [cytosol] + L-Glutamate [periplasm] <-> 4-Aminobutanoate [periplasm] + L-Glutamate [cytosol]. 4-aminobutyrate/glutamate antiport (periplasm), encoded by NRG857_07370. Rhea 28919, 28920; MetaNetX MNXR100276.
- 4-Aminobutanoate [periplasm] + H+ [periplasm] -> 4-Aminobutanoate [cytosol] + H+ [cytosol]. 4-aminobutyrate transport in via proton symport (periplasm), encoded by NRG857_13035. Rhea 28916, 28917; MetaNetX MNXR94994.
- L-Glutamate [periplasm] + H+ [periplasm] <-> L-Glutamate [cytosol] + H+ [cytosol]. L-glutamate transport via proton symport, reversible (periplasm), encoded by gltP [NRG857_20420]. MetaNetX MNXR100300.
- (R)-Glycerate [periplasm] + H+ [periplasm] <-> (R)-Glycerate [cytosol] + H+ [cytosol]. D-glycerate transport via proton symport, reversible (periplasm), encoded by NRG857_13655 or NRG857_15530. MetaNetX MNXR100322.
- L-Glutamate [periplasm] + Sodium [periplasm] -> L-Glutamate [cytosol] + Sodium [cytosol]. Na+/glutamate symport (periplasm), encoded by NRG857_18160. Rhea 29034, 29033; MetaNetX MNXR100285.
- Glycolate [periplasm] + H+ [periplasm] <-> Glycolate [cytosol] + H+ [cytosol]. Glycolate transport via proton symport, reversible (periplasm), encoded by NRG857_14725. Rhea 29414, 29413; MetaNetX MNXR100334.
- D-Glyceraldehyde [periplasm] <-> D-Glyceraldehyde [cytosol]. Glyceraldehyde facilitated diffusion (periplasm), encoded by NRG857_19605. MetaNetX MNXR100311.
- ATP [cytosol] + Glycine betaine [periplasm] + H2O [cytosol] -> ADP [cytosol] + Glycine betaine [cytosol] + H+ [cytosol] + Phosphate [cytosol]. Glycine betaine transport via ABC system (periplasm), encoded by NRG857_10800 and NRG857_10805 and NRG857_10810 and NRG857_10815. Rhea 32784, 32785; MetaNetX MNXR100314.
- Glycolate [periplasm] + Sodium [periplasm] -> Glycolate [cytosol] + Sodium [cytosol]. Glycolate transport via sodium symport (periplasm), encoded by actP [NRG857_20370]. MetaNetX MNXR100335.
- Glycine betaine [periplasm] + H+ [periplasm] -> Glycine betaine [cytosol] + H+ [cytosol]. Glycine betaine transport via proton symport (periplasm), encoded by NRG857_20620. MetaNetX MNXR100315.
- Guanosine [periplasm] + H+ [periplasm] -> Guanosine [cytosol] + H+ [cytosol]. Guanosine transport in via proton symport (periplasm), encoded by NRG857_14565. MetaNetX MNXR100434.
- Glycerol [cytosol] <-> Glycerol [periplasm]. Glycerol transport via channel (periplasm), encoded by NRG857_19605 (can also be spontaneous). Rhea 29676, 29678; MetaNetX MNXR100343.
- Glycine [periplasm] + H+ [periplasm] -> Glycine [cytosol] + H+ [cytosol]. Glycine transport in via proton symport (periplasm), encoded by NRG857_21425. Rhea 28901, 28902; MetaNetX MNXR100368.
- Glycine [periplasm] + H+ [periplasm] <-> Glycine [cytosol] + H+ [cytosol]. Glycine transport in via proton symport (periplasm), no gene assigned. Rhea 28901, 28902; MetaNetX MNXR100368.
- Glycine [periplasm] + Sodium [periplasm] -> Glycine [cytosol] + Sodium [cytosol]. Glycine transport in via sodium symport (periplasm), encoded by NRG857_00040. MetaNetX MNXR100351.
- Guanine [periplasm] + H+ [periplasm] -> Guanine [cytosol] + H+ [cytosol]. Guanine transport in via proton symport (periplasm), encoded by NRG857_18165. MetaNetX MNXR100466.
- Guanine [periplasm] <-> Guanine [cytosol]. Guanine transport via diffusion (periplasm), no gene assigned. MetaNetX MNXR100465.
- H2O [periplasm] <-> H2O [cytosol]. H2O transport via diffusion (periplasm), encoded by NRG857_03955 (can also be spontaneous). Rhea 29668, 29669; MetaNetX MNXR98641.
- Hydrogen sulfide [cytosol] -> Hydrogen sulfide [periplasm]. H2s transport (periplasm), spontaneous (no gene). MetaNetX MNXR100494.
- H+ [periplasm] + Hexanoate (n-C6:0) [periplasm] <-> H+ [cytosol] + Hexanoate (n-C6:0) [cytosol]. Hexanoate transport via proton symport, reversible (periplasm), encoded by NRG857_11280. MetaNetX MNXR100622.
- Hydrogen [periplasm] <-> Hydrogen [cytosol]. Hydrogen transport diffusion (periplasm), spontaneous (no gene). MetaNetX MNXR100495.
- ATP [cytosol] + H2O [cytosol] + L-Histidine [periplasm] -> ADP [cytosol] + H+ [cytosol] + L-Histidine [cytosol] + Phosphate [cytosol]. L-histidine transport via ABC system (periplasm) (EC 3.6.3.21), encoded by NRG857_11695 and NRG857_11685 and NRG857_11680 and NRG857_11690. Rhea 29893, 29894; MetaNetX MNXR100644.
- H+ [periplasm] + L-Histidine [periplasm] <-> H+ [cytosol] + L-Histidine [cytosol]. L-histidine reversible transport via proton symport (periplasm), encoded by NRG857_00560. Rhea 37049, 37050; MetaNetX MNXR100645.
- H+ [periplasm] + L-Homoserine [cytosol] -> H+ [cytosol] + L-Homoserine [periplasm]. L-homoserineserine efflux via proton symport, encoded by NRG857_03645 or rhtB [NRG857_18980]. Rhea 29004, 29003; MetaNetX MNXR100676.
- H+ [periplasm] + L-Idonate [periplasm] <-> H+ [cytosol] + L-Idonate [cytosol]. L-idonate transport via proton symport, reversible (periplasm) (EC 3.6.3), encoded by NRG857_21690. Rhea 29572, 29573; MetaNetX MNXR100803.
- Hypoxanthine [periplasm] <-> Hypoxanthine [cytosol]. Hypoxanthine transport (periplasm), no gene assigned. MetaNetX MNXR100749.
- ATP [cytosol] + H2O [cytosol] + L-Isoleucine [periplasm] -> ADP [cytosol] + H+ [cytosol] + L-Isoleucine [cytosol] + Phosphate [cytosol]. L-isoleucine transport via ABC system (periplasm), encoded by livF [NRG857_17125] and livG [NRG857_17130] and NRG857_17140 and NRG857_17155 and livM [NRG857_17135]. Rhea 29820, 29819; MetaNetX MNXR100821.
- H+ [periplasm] + L-Isoleucine [periplasm] <-> H+ [cytosol] + L-Isoleucine [cytosol]. L-isoleucine reversible transport via proton symport (periplasm), encoded by NRG857_01880. MetaNetX MNXR100822.
- H+ [periplasm] + Indole [periplasm] <-> H+ [cytosol] + Indole [cytosol]. Indole transport via proton symport, reversible (periplasm), encoded by NRG857_15685. Rhea 29228, 29227; MetaNetX MNXR100835.
- Myo-Inositol [periplasm] + Sodium [periplasm] -> Myo-Inositol [cytosol] + Sodium [cytosol]. Na+/myo-inositol symporter (periplasm), encoded by NRG857_18340. MetaNetX MNXR100840.
- H+ [periplasm] + Inosine [periplasm] -> H+ [cytosol] + Inosine [cytosol]. Inosine transport in via proton symport (periplasm), encoded by NRG857_14565. Rhea 29965, 29964; MetaNetX MNXR100850.
- H+ [periplasm] + Inosine [periplasm] <-> H+ [cytosol] + Inosine [cytosol]. Inosine transport in via proton symport (periplasm), encoded by NRG857_12060. Rhea 29965, 29964; MetaNetX MNXR100850.
- H+ [periplasm] + L-Lactate [periplasm] <-> H+ [cytosol] + L-Lactate [cytosol]. L-lactate reversible transport via proton symport (periplasm), encoded by NRG857_14725. Rhea 29418, 29415; MetaNetX MNXR101277.
- L-alanine-D-glutamate [periplasm] + H+ [periplasm] -> L-alanine-D-glutamate [cytosol] + H+ [cytosol]. L-alanyl-D-glutamate transport in via proton symport (periplasm), encoded by tppB [NRG857_08190] or NRG857_17345 or NRG857_20720 or NRG857_03165. Rhea 35123, 35126; MetaNetX MNXR101004.
- ATP [cytosol] + H2O [cytosol] + Isethionic acid [periplasm] -> ADP [cytosol] + H+ [cytosol] + Isethionic acid [cytosol] + Phosphate [cytosol]. Isethionate transport via ABC system (periplasm), encoded by (tauA [NRG857_01715] and tauB [NRG857_01720] and NRG857_01725) or (NRG857_04280 and ssuB [NRG857_04265] and ssuC [NRG857_04270]). MetaNetX MNXR100880.
- ATP [cytosol] + H2O [cytosol] + KDO(2)-lipid IV(A) [cytosol] -> ADP [cytosol] + H+ [cytosol] + KDO(2)-lipid IV(A) [periplasm] + Phosphate [cytosol]. KDO(2)-lipid IV A transport via ABC system (periplasm), encoded by NRG857_04165. Rhea 35248, 35249; MetaNetX MNXR100899.
- L-alanine-L-glutamate [periplasm] + H+ [periplasm] -> L-alanine-L-glutamate [cytosol] + H+ [cytosol]. L-alanyl-L-glutamate transport in via proton symport (periplasm), encoded by tppB [NRG857_08190] or NRG857_17345 or NRG857_20720 or NRG857_03165. Rhea 35131, 35132; MetaNetX MNXR101006.
- ATP [cytosol] + H2O [cytosol] + L-Leucine [periplasm] -> ADP [cytosol] + H+ [cytosol] + L-Leucine [cytosol] + Phosphate [cytosol]. L-leucine transport via ABC system (periplasm), encoded by (livF [NRG857_17125] and livG [NRG857_17130] and NRG857_17140 and NRG857_17155 and livM [NRG857_17135]) or (livF [NRG857_17125] and livG [NRG857_17130] and NRG857_17140 and NRG857_17145 and livM [NRG857_17135]). Rhea 29810, 29808; MetaNetX MNXR101054.
- H+ [periplasm] + L-Leucine [periplasm] <-> H+ [cytosol] + L-Leucine [cytosol]. L-leucine reversible transport via proton symport (periplasm), encoded by NRG857_01880. MetaNetX MNXR101055.
- ATP [cytosol] + H2O [cytosol] + Maltohexaose [periplasm] -> ADP [cytosol] + H+ [cytosol] + Maltohexaose [cytosol] + Phosphate [cytosol]. Maltohexaose transport via ABC system (periplasm), encoded by malE [NRG857_20160] and malF [NRG857_20155] and malG [NRG857_20150] and NRG857_20170. MetaNetX MNXR101353.
- ATP [cytosol] + H2O [cytosol] + Maltopentaose [periplasm] -> ADP [cytosol] + H+ [cytosol] + Maltopentaose [cytosol] + Phosphate [cytosol]. Maltopentaose transport via ABC system (periplasm), encoded by malE [NRG857_20160] and malF [NRG857_20155] and malG [NRG857_20150] and NRG857_20170. MetaNetX MNXR101355.
- H+ [periplasm] + Lipoate [periplasm] -> H+ [cytosol] + Lipoate [cytosol]. Lipoate transport via proton symport (periplasm), no gene assigned. MetaNetX MNXR101091.
- ATP [cytosol] + H2O [cytosol] + Maltotriose [periplasm] -> ADP [cytosol] + H+ [cytosol] + Maltotriose [cytosol] + Phosphate [cytosol]. Maltotriose transport via ABC system (periplasm) (EC 3.6.3), encoded by malE [NRG857_20160] and malF [NRG857_20155] and malG [NRG857_20150] and NRG857_20170. MetaNetX MNXR101358.
- ATP [cytosol] + H2O [cytosol] + Maltotetraose [periplasm] -> ADP [cytosol] + H+ [cytosol] + Maltotetraose [cytosol] + Phosphate [cytosol]. Maltotetraose transport via ABC system (periplasm) (EC 3.6.3), encoded by malE [NRG857_20160] and malF [NRG857_20155] and malG [NRG857_20150] and NRG857_20170. MetaNetX MNXR101360.
- ATP [cytosol] + H2O [cytosol] + Maltose [periplasm] -> ADP [cytosol] + H+ [cytosol] + Maltose [cytosol] + Phosphate [cytosol]. Maltose transport via ABC system (periplasm) (EC 3.6.3.19), encoded by malE [NRG857_20160] and malF [NRG857_20155] and malG [NRG857_20150] and NRG857_20170. Rhea 22134, 22135; MetaNetX MNXR101362.
- Maltose [periplasm] + Phosphoenolpyruvate [cytosol] -> Maltose 6'-phosphate [cytosol] + Pyruvate [cytosol]. Maltose transport via PEP:Pyr PTS (periplasm), encoded by NRG857_12120 and NRG857_08120 and NRG857_12110 and NRG857_12115. MetaNetX MNXR101363.
- D-Mannose 6-phosphate [periplasm] + 2 Phosphate [cytosol] -> D-Mannose 6-phosphate [cytosol] + 2 Phosphate [periplasm]. Mannose-6-phosphate transport via phosphate antiport (periplasm), encoded by uhpT [NRG857_18275]. MetaNetX MNXR101384.
- H+ [periplasm] + Melibiose [cytosol] -> H+ [cytosol] + Melibiose [periplasm]. Melibiose transport in via antiport (periplasm), encoded by NRG857_07540. MetaNetX MNXR138588.
- D-Mannose [periplasm] + Phosphoenolpyruvate [cytosol] -> D-Mannose 6-phosphate [cytosol] + Pyruvate [cytosol]. D-mannose transport via PEP:Pyr PTS (periplasm), encoded by NRG857_09085 and NRG857_09090 and NRG857_09095 and NRG857_12110 and NRG857_12115. MetaNetX MNXR101401.
- Methanol [periplasm] <-> Methanol [cytosol]. Methanol reversible transport via diffusion (periplasm), spontaneous (no gene). Rhea 34873, 34872; MetaNetX MNXR101464.
- ATP [cytosol] + H2O [cytosol] + D-Methionine [periplasm] -> ADP [cytosol] + H+ [cytosol] + D-Methionine [cytosol] + Phosphate [cytosol]. D-methionine transport via ABC system (periplasm), encoded by NRG857_01015 and metN [NRG857_01020] and metQ [NRG857_01010]. Rhea 29770, 29767; MetaNetX MNXR101472.
- ATP [cytosol] + H2O [cytosol] + L-Methionine Sulfoxide [periplasm] -> ADP [cytosol] + H+ [cytosol] + L-Methionine Sulfoxide [cytosol] + Phosphate [cytosol]. L-methionine S-oxide transport via ABC system (periplasm), no gene assigned. MetaNetX MNXR101482.
- ATP [cytosol] + H2O [cytosol] + L-methionine-R-sulfoxide [periplasm] -> ADP [cytosol] + H+ [cytosol] + L-methionine-R-sulfoxide [cytosol] + Phosphate [cytosol]. L-methionine R-oxide transport via ABC system (periplasm), no gene assigned. MetaNetX MNXR138592.
- ATP [cytosol] + H2O [cytosol] + L-Methionine [periplasm] -> ADP [cytosol] + H+ [cytosol] + L-Methionine [cytosol] + Phosphate [cytosol]. L-methionine transport via ABC system (periplasm), encoded by NRG857_01015 and metN [NRG857_01020] and metQ [NRG857_01010]. Rhea 29780, 29779; MetaNetX MNXR101489.
- D-Mannitol [periplasm] + Phosphoenolpyruvate [cytosol] -> D-Mannitol 1-phosphate [cytosol] + Pyruvate [cytosol]. Mannitol transport via PEP:Pyr PTS (periplasm), encoded by NRG857_17890 and NRG857_12110 and NRG857_12115. MetaNetX MNXR101677.
- H+ [periplasm] + Manganese [periplasm] -> H+ [cytosol] + Manganese [cytosol]. Manganese (Mn+2) transport in via proton symport (periplasm), encoded by NRG857_12020. Rhea 29007, 29010; MetaNetX MNXR101681.
- ATP [cytosol] + H2O [cytosol] + Methanesulfonate [periplasm] -> ADP [cytosol] + H+ [cytosol] + Methanesulfonate [cytosol] + Phosphate [cytosol]. Methanesulfonate transport via ABC system (periplasm), encoded by NRG857_04280 and ssuB [NRG857_04265] and ssuC [NRG857_04270]. MetaNetX MNXR101741.
- Nicotinate [periplasm] -> Nicotinate [cytosol]. Nicotinic acid uptake (periplasm), no gene assigned. MetaNetX MNXR101808.
- NMN [periplasm] -> NMN [cytosol]. NMN permease (periplasm), encoded by NRG857_03320. Rhea 28485, 28483; MetaNetX MNXR101972.
- H2O [cytosol] + NMN [periplasm] -> H+ [cytosol] + Nicotinamide [cytosol] + Alpha-D-Ribose 5-phosphate [cytosol]. NMN transport via NMN glycohydrolase (periplasm) (EC 3.2.2.14), no gene assigned. MetaNetX MNXR101974.
- 2 H+ [periplasm] + Orotate [periplasm] -> 2 H+ [cytosol] + Orotate [cytosol]. Orotate transport via proton symport (2 H) (periplasm), encoded by NRG857_17530. Rhea 29349, 29348; MetaNetX MNXR102229.
- ATP [cytosol] + H2O [cytosol] + 1,2-didodecanoyl-sn-glycerol 3-phosphate [cytosol] -> ADP [cytosol] + H+ [cytosol] + 1,2-didodecanoyl-sn-glycerol 3-phosphate [periplasm] + Phosphate [cytosol]. Phosphatidate transport via ABC system (n-C12:0, periplasm), encoded by NRG857_04165. MetaNetX MNXR102304.
- ATP [cytosol] + H2O [cytosol] + 1,2-ditetradecanoyl-sn-glycerol 3-phosphate [cytosol] -> ADP [cytosol] + H+ [cytosol] + 1,2-ditetradecanoyl-sn-glycerol 3-phosphate [periplasm] + Phosphate [cytosol]. Phosphatidate transport via ABC system (n-C14:0, periplasm), encoded by NRG857_04165. MetaNetX MNXR102305.
- ATP [cytosol] + H2O [cytosol] + 1,2-ditetradec-7-enoyl-sn-glycerol 3-phosphate [cytosol] -> ADP [cytosol] + H+ [cytosol] + 1,2-ditetradec-7-enoyl-sn-glycerol 3-phosphate [periplasm] + Phosphate [cytosol]. Phosphatidate transport via ABC system (n-C14:1, periplasm), encoded by NRG857_04165. MetaNetX MNXR102306.
- ATP [cytosol] + H2O [cytosol] + 1,2-dihexadecanoyl-sn-glycerol 3-phosphate [cytosol] -> ADP [cytosol] + H+ [cytosol] + 1,2-dihexadecanoyl-sn-glycerol 3-phosphate [periplasm] + Phosphate [cytosol]. Phosphatidate transport via ABC system (n-C16:0, periplasm), encoded by NRG857_04165. MetaNetX MNXR102307.
- ATP [cytosol] + H2O [cytosol] + 1,2-dihexadec-9-enoyl-sn-glycerol 3-phosphate [cytosol] -> ADP [cytosol] + H+ [cytosol] + 1,2-dihexadec-9-enoyl-sn-glycerol 3-phosphate [periplasm] + Phosphate [cytosol]. Phosphatidate transport via ABC system (n-C16:1, periplasm), encoded by NRG857_04165. MetaNetX MNXR102308.
- ATP [cytosol] + H2O [cytosol] + 1,2-dioctadecanoyl-sn-glycerol 3-phosphate [cytosol] -> ADP [cytosol] + H+ [cytosol] + 1,2-dioctadecanoyl-sn-glycerol 3-phosphate [periplasm] + Phosphate [cytosol]. Phosphatidate transport via ABC system (n-C18:0, periplasm), encoded by NRG857_04165. MetaNetX MNXR102309.
- ATP [cytosol] + H2O [cytosol] + 1,2-dioctadec-11-enoyl-sn-glycerol 3-phosphate [cytosol] -> ADP [cytosol] + H+ [cytosol] + 1,2-dioctadec-11-enoyl-sn-glycerol 3-phosphate [periplasm] + Phosphate [cytosol]. Phosphatidate transport via ABC system (n-C18:1, periplasm), encoded by NRG857_04165. MetaNetX MNXR102310.
- H+ [periplasm] + Phenylacetaldehyde [periplasm] <-> H+ [cytosol] + Phenylacetaldehyde [cytosol]. Phenylacetaldehyde reversible transport via proton symport (periplasm), no gene assigned. MetaNetX MNXR102313.
- ATP [cytosol] + H2O [cytosol] + Phosphatidylglycerophosphate (dihexadec-9-enoyl, n-C16:1) [cytosol] -> ADP [cytosol] + H+ [cytosol] + Phosphatidylglycerophosphate (dihexadec-9-enoyl, n-C16:1) [periplasm] + Phosphate [cytosol]. Phosphatidylglycerophosphate transport via ABC system (n-C16:1, periplasm), encoded by NRG857_04165. MetaNetX MNXR102554.
- ATP [cytosol] + H2O [cytosol] + Phosphatidylglycerophosphate (dioctadecanoyl, n-C18:0) [cytosol] -> ADP [cytosol] + H+ [cytosol] + Phosphatidylglycerophosphate (dioctadecanoyl, n-C18:0) [periplasm] + Phosphate [cytosol]. Phosphatidylglycerophosphate transport via ABC system (n-C18:0, periplasm), encoded by NRG857_04165. MetaNetX MNXR102555.
- ATP [cytosol] + H2O [cytosol] + Phosphatidylglycerophosphate (dioctadec-11-enoyl, n-C18:1) [cytosol] -> ADP [cytosol] + H+ [cytosol] + Phosphatidylglycerophosphate (dioctadec-11-enoyl, n-C18:1) [periplasm] + Phosphate [cytosol]. Phosphatidylglycerophosphate transport via ABC system (n-C18:1, periplasm), encoded by NRG857_04165. MetaNetX MNXR102558.
- ATP [cytosol] + H2O [cytosol] + Phosphatidylethanolamine (didodecanoyl, n-C12:0) [cytosol] -> ADP [cytosol] + H+ [cytosol] + Phosphatidylethanolamine (didodecanoyl, n-C12:0) [periplasm] + Phosphate [cytosol]. Phosphatidylethanolamine transport via ABC system (n-C12:0, periplasm), encoded by NRG857_04165. MetaNetX MNXR102441.
- ATP [cytosol] + H2O [cytosol] + Phosphatidylethanolamine (ditetradecanoyl, n-C14:0) [cytosol] -> ADP [cytosol] + H+ [cytosol] + Phosphatidylethanolamine (ditetradecanoyl, n-C14:0) [periplasm] + Phosphate [cytosol]. Phosphatidylethanolamine transport via ABC system (n-C14:0, periplasm), encoded by NRG857_04165. MetaNetX MNXR102442.
- ATP [cytosol] + H2O [cytosol] + Phosphatidylethanolamine (ditetradec-7-enoyl, n-C14:1) [cytosol] -> ADP [cytosol] + H+ [cytosol] + Phosphatidylethanolamine (ditetradec-7-enoyl, n-C14:1) [periplasm] + Phosphate [cytosol]. Phosphatidylethanolamine transport via ABC system (n-C14:1, periplasm), encoded by NRG857_04165. MetaNetX MNXR102443.
- ATP [cytosol] + H2O [cytosol] + Phosphatidylethanolamine (dihexadecanoyl, n-C16:0) [cytosol] -> ADP [cytosol] + H+ [cytosol] + Phosphatidylethanolamine (dihexadecanoyl, n-C16:0) [periplasm] + Phosphate [cytosol]. Phosphatidylethanolamine transport via ABC system (n-C16:0, periplasm), encoded by NRG857_04165. MetaNetX MNXR102444.
- ATP [cytosol] + H2O [cytosol] + Phosphatidylethanolamine (dihexadec-9enoyl, n-C16:1) [cytosol] -> ADP [cytosol] + H+ [cytosol] + Phosphatidylethanolamine (dihexadec-9enoyl, n-C16:1) [periplasm] + Phosphate [cytosol]. Phosphatidylethanolamine transport via ABC system (n-C16:1, periplasm), encoded by NRG857_04165. MetaNetX MNXR102445.
- ATP [cytosol] + H2O [cytosol] + Phosphatidylethanolamine (dioctadecanoyl, n-C18:0) [cytosol] -> ADP [cytosol] + H+ [cytosol] + Phosphatidylethanolamine (dioctadecanoyl, n-C18:0) [periplasm] + Phosphate [cytosol]. Phosphatidylethanolamine transport via ABC system (n-C18:0, periplasm), encoded by NRG857_04165. MetaNetX MNXR102450.
- ATP [cytosol] + H2O [cytosol] + Phosphatidylethanolamine (dioctadec-11-enoyl, n-C18:1) [cytosol] -> ADP [cytosol] + H+ [cytosol] + Phosphatidylethanolamine (dioctadec-11-enoyl, n-C18:1) [periplasm] + Phosphate [cytosol]. Phosphatidylethanolamine transport via ABC system (n-C18:1, periplasm), encoded by NRG857_04165. MetaNetX MNXR102459.
- ATP [cytosol] + H2O [cytosol] + Phosphatidylglycerol (didodecanoyl, n-C12:0) [cytosol] -> ADP [cytosol] + H+ [cytosol] + Phosphatidylglycerol (didodecanoyl, n-C12:0) [periplasm] + Phosphate [cytosol]. Phosphatidylglycerol transport via ABC system (n-C12:0, periplasm), encoded by NRG857_04165. MetaNetX MNXR102516.